Pathway figure: Regulation of DNA damage response and repair by Pontin/Reptin
Paper: The Role of Pontin and Reptin in Cellular Physiology and Cancer Etiology. Yu-Qian Mao, et al. Front Mol Biosci. 2017;4:58. PMC5573869, F6
Text mining of the figure suggests these Homo sapiens genes: ATM, PRMT5, BRCA1, YY1, INO80, ATR, FANCI, FANCD2

Caption: Regulation of DNA damage response and repair by Pontin/Reptin. (A) TIP60 complex. Pontin and Reptin participate in the TIP60 complex to promote DNA damage signaling and repair. UPPER—TIP60 regulates the activation and removal of phospho-H2AX signal through acetylation of various proteins. LOWER—Pontin methylation by PRMT5 is required for the acetylation of H4 by TIP60. This acetylation prevents the binding of 53BP1 to the methylation site on H4 but allows BRCA1 to bind, thus promoting homologous recombination. (B) INO80 complex. Pontin and Reptin participate in the INO80 complex to promote homologous recombination. The INO80 complex is recruited to the DNA damage site by phospho-H2AX. It is involved in RPA-mediated DNA end resection as well as RAD51-mediated DNA strand invasion, likely by the removal of H2A.Z and in complex with YY1. (C) Fanconi Anemia core complex. Pontin and Reptin stabilize the FA core complex either directly or through its stabilizing activity of the ATR kinase, which then activates the FA pathway.
